Candidate Homo sapiens genes, from OCR of the figure and alias matching: IL32, STAT3, ZEB1, BMI1

Caption: Inhibition of stemness and EMT by IL-32θ. IL-32θ interacts with STAT3 pathway to suppress ZEB1 and Bmi1 transcription and ultimately prevents stemness and EMT in colon cancer cells.
Paper: IL-32θ: a recently identified anti-inflammatory variant of IL-32 and its preventive role in various disorders and tumor suppressor activity. Muhammad Babar Khawar, et al. Am J Transl Res. 2017;9(11):4726-4737. PMC5714761, F3
Pathway figure: Inhibition of stemness and EMT by IL-32θ
